EC 1.17.8.1: hydroxysqualene dehydroxylase

Reaction catalysed:
- squalene + FAD + H2O + H(+) = hydroxysqualene + FADH2
Comments:
- This enzyme, isolated from the bacteria Rhodopseudomonas palustris and Zymomonas mobilis, participates, along with EC 2.5.1.103 and EC 4.2.3.156, in the conversion of all-trans-farnesyl diphosphate to squalene.
- Eukaryotes achieve the same goal in a single step, catalyzed by EC 2.5.1.21.
Class: Oxidoreductases (EC 1.-.-.-) > Acting on CH or CH2 groups (EC 1.17.-.-) > With a flavin as acceptor (EC 1.17.8.-)
Rhea reactions: squalene + FAD + H2O + H(+) = hydroxysqualene + FADH2 (RHEA:49088)
Pathways recorded on its proteins:
- Secondary metabolite biosynthesis; hopanoid biosynthesis (3)

Swiss-Prot proteins (3 in 3 organisms):
- Rhodopseudomonas palustris (strain ATCC BAA-98 / CGA009): hpnE (Q6N3F3)
- Sinorhizobium fredii (strain NBRC 101917 / NGR234): NGR_a00450 (P55349)
- Zymomonas mobilis subsp. mobilis (strain ATCC 31821 / ZM4 / CP4): hpnE (Q5NP65)
